SNORD113-5 (Homo sapiens): relations recorded in Comparative Toxicogenomics Database

SNORD113-5 is affected by benzo[a]pyrene [PMID 27901495]; valproic acid [PMID 29154799].